LINC02363 (Homo sapiens): relations recorded in Comparative Toxicogenomics Database

LINC02363 is affected by N,N-diethyl-m-toluamide [PMID 28991164]; S-(1,2-dichlorovinyl)-L-cysteine [PMID 35811015]; aflatoxin B1 [PMID 30157460]; aristolochic acid A [PMID 33212167]; fipronil [PMID 28991164].